MNXR164651: reaction in the MetaNetX namespace

Reaction: a holo-[CmlP-peptidyl-carrier protein] (MNXM1089872) + ATP (MNXM3) + 4-amino-L-phenylalanine (MNXM735045) = diphosphate (MNXM11) + AMP (MNXM728294) + O-(S-4-amino-L-phenylalanylpantetheine-4'-phosphoryl)serine residue (MNXM743020)
Mass and charge balanced.
Compounds:
- a holo-[CmlP-peptidyl-carrier protein] (MNXM1089872; metacycM:holo-CmlP-Peptidyl-Carrier-Proteins), C14H25N3O8PS*2, charge -1, SMILES [*]N[C@@H](COP(=O)([O-])OCC(C)(C)[C@@H](O)C(=O)NCCC(=O)NCCS)C([*])=O
- ATP (MNXM3; chebi:30616), C10H12N5O13P3, charge -4, SMILES NC1=NC=NC2=C1N=CN2[C@@H]1O[C@H](COP(=O)([O-])OP(=O)([O-])OP(=O)([O-])[O-])[C@@H](O)[C@H]1O
- 4-amino-L-phenylalanine (MNXM735045; chebi:143072), C9H12N2O2, charge 0, SMILES NC1=CC=C(C[C@H]([NH3+])C(=O)[O-])C=C1
- diphosphate (MNXM11; chebi:33019), HO7P2, charge -3, SMILES [H]OP(=O)([O-])OP(=O)([O-])[O-]
- AMP (MNXM728294; chebi:456215), C10H12N5O7P, charge -2, SMILES NC1=NC=NC2=C1N=CN2[C@@H]1O[C@H](COP(=O)([O-])[O-])[C@@H](O)[C@H]1O
- O-(S-4-amino-L-phenylalanylpantetheine-4'-phosphoryl)serine residue (MNXM743020; chebi:142855), C23H36N5O9PS*2, charge 0, SMILES [*]N[C@@H](COP(=O)([O-])OCC(C)(C)[C@@H](O)C(=O)NCCC(=O)NCCSC(=O)[C@@H]([NH3+])CC1=CC=C(N)C=C1)C([*])=O
EC numbers: 6.2.1

The same reaction in each source database:
- MetaCyc RXN-20195: a holo-[CmlP-peptidyl-carrier protein] + 4-amino-L-phenylalanine + ATP => 4-amino-L-phenylalanyl-[CmlP-peptidyl-carrier-protein] + AMP + diphosphate
